ANKRD26P3 (Homo sapiens): relations recorded in Comparative Toxicogenomics Database

ANKRD26P3 is affected by S-(1,2-dichlorovinyl)-L-cysteine [PMID 35811015]; aflatoxin B1 [PMID 27153756]; benzo[a]pyrene [PMID 27901495]; gold molecular entity [PMID 34973136]; lipopolysaccharide [PMID 35811015]; silicon dioxide [PMID 34973136]; valproic acid [PMID 29154799].